Kinetic measurements of one enzymatic reaction
Coprinopsis cinerea: Acting on phosphates (EC 4.2.3), COP6 (A8NCK5). Source: Sesquiterpene synthases Cop4 and Cop6 from Coprinus cinereus: catalytic promiscuity and cyclization of farnesyl pyrophosphate geometric isomers (PMID 20419721).
  - forward direction; cofactor Mg2+; recombinant; pH 8, 30 °C; kcat/Km(trans,trans-Farnesyl diphosphate) 8.8e+04 M^-1 s^-1, concentration(trans,trans-Farnesyl diphosphate) 1e-06 to 0.0001 M, kcat 0.067 ± 0.007 s^-1, Km(trans,trans-Farnesyl diphosphate) 7.6e-06 ± 2.4e-06 M, concentration(Mg2+) 0.01 M, concentration(unknown compound) 0.2 mg/ml

Reaction: trans,trans-Farnesyl diphosphate <-> Diphosphate + (-)-alpha-Cuprenene (SABIO-RK)